# ATG12-ATG5-ATG16L1 complex
Organism: Homo sapiens
Complex Portal accession: CPX-200
Also called: APG12-APG5-APG16L complex; ATG12 conjugation system; ATG12-5-16L1 complex; ATG16L1 complex

Essential for autophagy during nutrient deprivation, a catabolic process that sequesters undesired cellular material into autophagosomes for delivery to lysosomes for degradation. Required for the elongation of isolation membranes (phagophores). Acts as an E3-like enzyme to recruit the E2-like protein ATG3, conjugated to LC3-I, to the endoplasmic reticulum-derived omegasome. ATG3 binds to and is activated by ATG12, facilitating conjugation of the LC3 to phosphatidylethanolamine, thus converting LC3-I to LC3-II. Therefore, the site of ATG12–ATG5-ATG16L1 complex recruitment determines the site of LC3-II formation. The LC3 family is required for phagophore expansion, closure, and cargo recruitment.

Properties: ATG12 is constitutively conjugated to ATG5, via a glycyl-lysine isopeptide. Formation of the complex is mediated by ATG16L1 homo-oligomerization. Additionally ATG16L1 contains repeat WD40 domains, which facilitate the conjugation of LC3s to PE by recruiting other autophagic components onto the phagophore membrane and forming an approximately 800-kDa oligomeric complex, sedimentation studies suggest a 1:1 stoichiometry for ATG16L1 to ATG12-ATG5. Several isoforms exist for ATG16L1 the distribution of which may be tissue-dependent.

Gene Ontology: pre-autophagosomal structure membrane (GO:0034045); autophagosome assembly (GO:0000045); Atg12-Atg5-Atg16 complex (GO:0034274); macroautophagy (GO:0016236)

Components:
- ATG12 (Ubiquitin-like protein ATG12, UniProt O94817)
- ATG16L1 (Autophagy-related protein 16-1, UniProt Q676U5)
- ATG5 (Autophagy protein 5, UniProt Q9H1Y0)

Disease: Associated with Crohn's Disease [EFO:0000384], a chronic transmural inflammation that may involve any part of the digestive tract from mouth to anus, mostly found in the ileum, the cecum, and the colon. In Crohn disease, the inflammation, extending through the intestinal wall from the mucosa to the serosa, is characteristically asymmetric and segmental. Epithelioid granulomas may be seen in some patients.
Reactome: R-HSA-5679262
PDB structures: 4gdl, 4tq0
Evidence: physical interaction evidence used in manual assertion (ECO:0000353); wwpdb:4gdk
References: PMID 12665549, PMID 24553140